Incadronic acid (INN)
KEGG drug D08073

Properties
- Formula: C8H19NO6P2
- Exact mass: 287.0688
- Mol weight: 287.19

Efficacy
- Antiresorptive, Farnesylpyrophosphate synthetase inhibitor

Targets
- FDPS

Pathways of the targets
- Terpenoid backbone biosynthesis (hsa00900)

Class
- Musculo-skeletal system agent
- DG03232  Osteoporosis agent
- DG01600  Bisphosphonate

Classification
- Drug groups > Musculo-skeletal system agent > DG03232  Osteoporosis agent > DG01600  Bisphosphonate > DG01266  Incadronic acid
- Target-based classification of drugs > Enzymes > Transferases (EC2) > Alkyl/Aryl transferases > FDPS

Comment
- Bisphosphonate
- Chemical structure group: DG01266

Cross-references
- CAS: 124351-85-5
- PubChem: 51092065
- LigandBox: D08073
